Dmpk (MGI:MGI:94906)
GO-CAM causal activity model. Organism: Mus musculus.

Annotated activities:
- Dmpk acts causally upstream of or within regulation of sodium ion transport [PMID 11526199]
- Dmpk acts causally upstream of or within regulation of excitatory postsynaptic membrane potential involved in skeletal muscle contraction (occurs in skeletal musculature; occurs in cell of skeletal muscle) [PMID 11526199]
- Dmpk has protein binding; input Lsm2 [PMID 8851885]